MNXR117115: 5-chloro-5-deoxy-D-ribonate dehydratase

Reaction: 5-chloro-5-deoxy-D-ribonate (MNXM10292) = 5-chloro-4-hydroxy-2-oxopentanoate (MNXM740520) + H2O (WATER)
Mass and charge balanced.
EC numbers: 4.2.1; 4.2.1.-

The same reaction in each source database:
- MetaCyc RXN-11717: 5-chloro-5-deoxy-D-ribonate => 5-chloro-4-hydroxy-2-oxopentanoate + H2O
- ModelSEED rxn22074 (5-chloro-5-deoxy-D-ribonate dehydratase; RXN-11717.c): 5-chloro-5-deoxy-D-ribonate = H2O + 5-chloro-4-hydroxy-2-oxopentanoate
